Organism: Homo sapiens
EC: 3.4.24.35
Location: Secreted; extracellular space; extracellular matrix (Probable)
General function: Involved in metalloendopeptidase activity
Specific function: May play an essential role in local proteolysis of the extracellular matrix and in leukocyte migration. Could play a role in bone osteoclastic resorption. Cleaves KiSS1 at a Gly-|-Leu bond. Cleaves type IV and type V collagen into large C-terminal three quarter fragments and shorter N-terminal one quarter fragments. Degrades fibronectin but not laminin or Pz-peptide
Domains: Hemopexin (PF00045), fn2 (PF00040), Peptidase_M10 (PF00413), PG_binding_1 (PF01471), PT (PF04886)

## Associated metabolites
Calcium; Zinc; Simvastatin; Marimastat (PMID 12763661, 17234180, 11752352); Minocycline (PMID 12023318, 15353401, 15674236, 16395286, 16846501); Captopril (PMID 19057128, 12381651, 15993560, 18501888); PZ-Peptide

## Gene Ontology
Component: extracellular region part; extracellular matrix
Function: ion binding; zinc ion binding; transition metal ion binding; hydrolase activity; catalytic activity; binding; metal ion binding; cation binding; peptidase activity; metalloendopeptidase activity; endopeptidase activity; metallopeptidase activity; peptidase activity, acting on l-amino acid peptides
Process: metabolic process; protein metabolic process; proteolysis; macromolecule metabolic process

## References
PMID 14702039, PMID 15489334, PMID 11780052, PMID 1653055, PMID 2551898, PMID 1653238, PMID 8426746, PMID 1464361, PMID 1371271, PMID 1400481, PMID 7669817, PMID 1645657, PMID 1932376, PMID 1480034, PMID 10644727, PMID 11179305, PMID 12879005, PMID 16512877, PMID 18455130, PMID 19615667, PMID 12077439, PMID 12051944, PMID 12126625, PMID 10598806

Protein: Matrix metalloproteinase-9 (gene MMP9, UniProt P14780, HMDBP02128, locus 20q11.2-q13.1); also called 67 kDa matrix metalloproteinase-9, 82 kDa matrix metalloproteinase-9, 92 kDa gelatinase, 92 kDa type IV collagenase, GELB, Gelatinase B, MMP-9